Pathway figure: NO activates the triterpenoid biosynthetic pathway in I
Paper: NO Activates the Triterpenoid Biosynthetic Pathway in Inonotus obliquus Through Multilevel Signaling Regulation to Enhance Its Production. Ping Kou, et al. Int J Mol Sci. 2025 May;26(10). PMC12110904, F5
Text mining of the figure suggests these Homo sapiens genes: CALM2, CALM3, PICALM, SNAP91, CALM1, SOD1, SOD2, SOD3, CAT, CRAT, GLYAT, CAMP

Caption: NO activates the triterpenoid biosynthetic pathway in I. obliquus through multilevel signaling regulation to enhance its production. Arrows indicate promotion and horizontal lines indicate inhibition. The solid line represents the single-step direct regulatory process, while the dashed line represents the multi-step regulatory process
